Relations of Homo sapiens PDGFRB in Comparative Toxicogenomics Database, through Pathway Commons
This database curates links between chemicals and genes. Its gene-to-gene pairs are inferred by rule, often only because both genes are linked to the same chemical, so the cited papers may not show a direct effect.

PDGFRB catalyses a step that precedes the step catalysed by GSTA1 [PMID 8886613, 9084911, 15946636, 29857117]; GSTA2 [PMID 9084911, 9877184, 15946636, 29857117]; GSTA4 [PMID 14727915, 29857117]; GSTM1 [PMID 6095330, 7826396, 8886613, 9084911, 9545290, 10973735 and 1 more]; GSTM2 [PMID 8924604, 10858281, 29857117]; GSTM3 [PMID 9545290, 29857117]; GSTP1 [PMID 7826396, 8886613, 9877184, 29857117]; GSTT1 [PMID 14727918, 29857117]; GSTZ1 [PMID 1846734, 29857117]; IL1B [PMID 29857117]; MPO [PMID 29857117].
PDGFRB changes the state of ABCC1 [PMID 15579473, 29857117]; AKR1B1 [PMID 11306073, 29857117]; ALB [PMID 23791970, 29857117]; AS3MT [PMID 22955273, 25349987, 29857117]; ATF4 [PMID 24515801, 29857117]; ATP5PF [PMID 15949477, 29857117]; BCL2 [PMID 17136320, 29857117]; BID [PMID 16219905, 19464277, 23660334, 29857117]; CASP3 [PMID 12140745, 18594523, 19464277, 23660334, 24036456, 26884717 and 1 more]; CASP7 [PMID 24515801, 29857117]; CASP8 [PMID 24515801, 29857117]; CCL2 [PMID 10919993, 29857117]; CCL5 [PMID 10919993, 29857117]; CXCL8 [PMID 10919993, 20457211, 29857117]; CYP3A4 [PMID 18206979, 29857117]; GAPDH [PMID 21827172, 29857117]; GSTA1 [PMID 12147362, 29857117]; GSTA3 [PMID 15454730, 15595823, 29857117]; GSTM1 [PMID 22085405, 29857117]; GSTZ1 [PMID 9396740, 11327815, 12852784, 15173170, 29857117]; HRAS [PMID 1371879, 1377053, 1379346, 1549362, 1569084, 1652056 and 214 more]; IFNG [PMID 17079650, 18214930, 29857117]; IL10 [PMID 18214930, 29857117]; IL13 [PMID 17079650, 18214930, 29857117]; IL2 [PMID 22429591, 29857117].
PDGFRB changes the state of IL4 [PMID 18214930, 29857117]; IL6 [PMID 17079650, 29857117]; MMP2 [PMID 11929863, 15147517, 17561096, 29857117]; MMP9 [PMID 15147517, 17015178, 29857117]; NFKB1 [PMID 17640567, 29857117]; PARP1 [PMID 14660655, 16112521, 24036456, 24100277, 24515801, 26887594 and 1 more]; PRNP [PMID 19697239, 29857117]; PTK2 [PMID 12140745, 14660655, 16124896, 17640567, 17888894, 18594523 and 12 more]; RELA [PMID 17640567, 29857117]; SIRT1 [PMID 29857117]; SOD1 [PMID 29857117, 31162603]; TNF [PMID 17079650, 29857117]; TP53 [PMID 12807757, 17136320, 22886373, 29857117].
PDGFRB controls consumption of chelidonine [PMID 29857117]; ethanol [PMID 29857117].
PDGFRB controls production of glutathione [PMID 29857117]; reactive oxygen species [PMID 29857117].
PDGFRB has its expression controlled by IL10 [PMID 16173061]; TGFB1 [PMID 28689299].
PDGFRB has its state changed by ALOX5 [PMID 12223454, 12629151]; PDGFB [PMID 9739761, 20709806].
PDGFRB is affected by (-)-epigallocatechin 3-gallate [PMID 22079256]; 1,8-cineole [PMID 36331666]; 1-naphthyl isothiocyanate [PMID 27344345]; 1-nitropyrene [PMID 19041380]; 17beta-estradiol [PMID 18692832]; 2,2-(2-Chlorophenyl-4'-chlorophenyl)-1,1-dichloroethene [PMID 19422813]; 2,3,7,8-tetrachlorodibenzodioxine [PMID 18691609, 20106945, 20819909, 21570461, 21632981, 22298810 and 4 more]; 2-methylcholine [PMID 21179406]; 5-aza-2'-deoxycytidine [PMID 21856257]; 6,7-dimethoxy-2-phenylquinoxaline [PMID 16149045, 25896968]; Arsenic [PMID 30746931]; Arsenic Trioxide [PMID 29633893]; Bisphenol B [PMID 34186270]; Copper [PMID 24690739, 30911355]; DDD [PMID 19422813, 28263720]; DDE [PMID 19422813, 28263720]; DDT [PMID 28263720]; Dasatinib [PMID 20579391, 20664932]; N(alpha)-methyl-L-tryptophan [PMID 31054353]; N-acetyl-L-cysteine [PMID 23392711]; Nicotine [PMID 16149045]; Resveratrol [PMID 16343977, 23457620]; S-(1,2-dichlorovinyl)-L-cysteine [PMID 35811015]; S-butyl-DL-homocysteine (S,R)-sulfoximine [PMID 23392711]; Salinomycin [PMID 19682730].
PDGFRB is affected by Vitamin E [PMID 19244175]; aldrin [PMID 19422813, 28263720]; all-trans-retinoic acid [PMID 21295132, 23724009]; apigenin [PMID 35513012]; atrazine [PMID 22378314]; benzo[a]pyrene [PMID 15034205, 21569818, 22228805, 22316170, 26001963, 26238291 and 3 more]; benzoates [PMID 29472718]; bis(2-chloroethyl) sulfide; bisphenol A [PMID 32981897]; bortezomib [PMID 16985072]; cadmium atom [PMID 29741670]; chelator [PMID 30911355]; chondroitin sulfate [PMID 16945567]; copper(II) sulfate [PMID 19549813, 23392711]; crocidolite asbestos [PMID 28056339]; curcumin [PMID 21594647]; cyclosporin A [PMID 20106945, 25562108]; cytarabine [PMID 21198554]; dermatan sulfate [PMID 16945567]; diallyl trisulfide [PMID 34995734]; dicrotophos [PMID 28302478]; dieldrin [PMID 19422813, 28263720]; dioxygen [PMID 35513012]; disulfiram [PMID 24690739]; doxorubicin [PMID 29803840].
PDGFRB is affected by endrin [PMID 28263720]; folic acid [PMID 21867686]; genistein [PMID 16945567, 22228119]; hemin [PMID 32198055]; hexachlorocyclohexane [PMID 28263720]; hydrogen peroxide [PMID 20044591]; hydroquinone [PMID 32198055]; imatinib methanesulfonate [PMID 15786421, 15867366, 35443205]; isotretinoin [PMID 20436886]; leukotriene D4 [PMID 12223454]; lipoxin A4 [PMID 12223454, 20709806]; masitinib [PMID 19789626]; methylisothiazolinone [PMID 31629900]; methylmercury chloride [PMID 28001369]; niclosamide [PMID 36318118]; orantinib [PMID 16144927]; paracetamol [PMID 29067470, 34724096]; ponatinib [PMID 19878872, 21561767]; potassium chromate [PMID 22079256]; progesterone [PMID 18692832]; raloxifene hydrochloride [PMID 14699072]; resolvin E1 [PMID 20709806]; rigosertib [PMID 25472472]; simvastatin [PMID 28263720]; sodium chloride [PMID 23634900].
PDGFRB is affected by sorafenib [PMID 16985072, 17229632, 19139124]; sulforaphane [PMID 31838189]; sunitinib [PMID 35443205]; tanespimycin [PMID 22810956]; temozolomide [PMID 31758290]; tetrathiomolybdate(2-) [PMID 18480265]; tris(2-butoxyethyl) phosphate [PMID 29024780]; tunicamycin [PMID 22378314]; valproic acid [PMID 29154799].
PDGFRB is in a complex with SRC.